Paper: PMC6798817
Pathway figure: BMME in myeloma bone disease
